# very-long-chain-(3R)-3-hydroxyacyl-[acyl-carrier protein] hydro-lyase (very-long-chain trans-2-enoyl-[acyl-carrier protein]-forming)
KEGG reaction R13264

Equation
Very-long-chain (3R)-3-hydroxyacyl-[acyl-carrier protein] <=> Very-long-chain trans-2-enoyl-[acyl-carrier protein] + H2O

Compounds
* H2O (C00001, H2O)
* Very-long-chain (3R)-3-hydroxyacyl-[acyl-carrier protein] (C22863, C5H8O2SR2)
* Very-long-chain trans-2-enoyl-[acyl-carrier protein] (C22864, C5H6OSR2)

Substrate-product pairs
* Very-long-chain (3R)-3-hydroxyacyl-[acyl-carrier protein] / Very-long-chain trans-2-enoyl-[acyl-carrier protein] (RC01095)

Pathways
* Mycolic acid biosynthesis (map00074)
* Metabolic pathways (map01100)
* Biosynthesis of secondary metabolites (map01110)

Modules
* Meromycolic acid biosynthesis, initiation and elongation FAS II (KasA) (M00885)
* Meromycolic acid biosynthesis, initiation and elongation FAS II (KasA and KasB) (M00886)

Enzymes
* (EC 4.2.1.-)

Orthologs
* meromycolic acid (3R)-3-hydroxyacyl-[acyl-carrier protein] dehydratase HadA (hadA, K27071)
* meromycolic acid (3R)-3-hydroxyacyl-[acyl-carrier protein] dehydratase HadB (hadB, K27072)
* meromycolic acid (3R)-3-hydroxyacyl-[acyl-carrier protein] dehydratase HadAB (hadAB, K27689)

Comment
* general reaction

References
* Sacco E et al. The missing piece of the type II fatty acid synthase system from Mycobacterium tuberculosis. Proc Natl Acad Sci U S A 104:14628-33 (2007) PMID:17804795
* Takayama K et al. Pathway to synthesis and processing of mycolic acids in Mycobacterium tuberculosis. Clin Microbiol Rev 18:81-101 (2005) PMID:15653820
* Cantaloube S et al. The Mycobacterium tuberculosis FAS-II dehydratases and methyltransferases define  the specificity of the mycolic acid elongation complexes. PLoS One 6:e29564 (2011) PMID:22216317
